FOXN2: innate immunity interactions
Curated in InnateDB. Organism: Homo sapiens.

- FOXN2 interacts with ELAVL1 (physical association; FOXN2 rna). anti bait coimmunoprecipitation, epithelial cell, cervical cancer cell line, PMID 19322201